MNXR183841: reaction in the MetaNetX namespace

Reaction: copper-complexed cysteinyltyrosyl radical cofactor = PROT-CYS + Protein-Tyrosines
Not balanced or not checked.
Compounds:
- copper-complexed cysteinyltyrosyl radical cofactor (MNXM47634; metacycM:CPD-12146), C12H11N2O3S*4, charge 0, SMILES [*]N[C@@H](CSC1=C([O])C=CC(C[C@H](N[*])C([*])=O)=C1)C([*])=O
- PROT-CYS (MNXM680837; seedM:cpd27814), C3H5NOS*2, charge 0, SMILES [*][NH2+][C@@H](C[S-])C([*])=O
- Protein-Tyrosines (MNXM680876; seedM:cpd27957), C9H10NO2*2, charge 1, SMILES [*][NH2+][C@@H](CC1=CC=C(O)C=C1)C([*])=O

The same reaction in each source database:
- ModelSEED rxn41074: PROT-CYS + Protein-Tyrosines = 4 H+ + copper-complexed cysteinyltyrosyl radical
